MNXR185333: reaction in the MetaNetX namespace

Reaction: a reduced two electron carrier (MNXM36) + O2 (MNXM735438) + all-trans-4,4'-diapolycopen-4-al (MNXM745537) = 4'-hydroxy-4,4'-diapolycopen-4-al (MNXM818649) + Acceptor (MNXM8975) + H2O (WATER)
Not balanced or not checked.
Compounds:
- a reduced two electron carrier (MNXM36; metacycM:Donor-H2), H4*, charge 0, SMILES [H][*]([H])([H])[H]
- O2 (MNXM735438; chebi:15379), O2, charge 0, SMILES O=O
- all-trans-4,4'-diapolycopen-4-al (MNXM745537; chebi:138599), C30H38O, charge 0, SMILES CC(C)=C/C=C/C(C)=C/C=C/C(C)=C/C=C/C=C(C)/C=C/C=C(C)/C=C/C=C(\C)C=O
- 4'-hydroxy-4,4'-diapolycopen-4-al (MNXM818649; metacycM:CPD-20454), C30H38O2, charge 0, SMILES C/C(C=O)=C\C=C\C(C)=C\C=C\C(C)=C\C=C\C=C(C)\C=C\C=C(C)\C=C\C=C(/C)CO
- Acceptor (MNXM8975; keggC:C00028)
- H2O (WATER; mnx:WATER), H2O, charge 0, SMILES [H]O[H]

The same reaction in each source database:
- MetaCyc RXN-18990: 4,4'-diapolycopene-4-al + a reduced two electron carrier + dioxygen => 4'-hydroxy-4,4'-diapolycopen-4-al + an oxidized electron carrier + H2O
- ModelSEED rxn43725: O2 + Donor-H2 + 4,4'-diapolycopene-4-al = H2O + Acceptor + 4'-hydroxy-4,4'-diapolycopen-4-al
